ModelSEED model template for fungi. Each reaction is followed by the functional roles that bring it into a model.

S-Adenosyl-L-methionine + Anthranilate <=> S-Adenosyl-homocysteine + H+ + N-Methylanthranilate (rxn00725; conditional)
ATP + CoA + N-Methylanthranilate <=> PPi + AMP + N-Methylanthraniloyl-CoA (rxn05125; conditional)
3 H+ + 3 Malonyl-CoA + N-Methylanthraniloyl-CoA <=> H2O + 4 CoA + 3 CO2 + 1,3-Dihydroxy-N-methylacridone (rxn05016; conditional)

These steps belong to the pathway Acridone alkaloid biosynthesis.